# Belumosudil
KEGG drug group DG03109

## Class
Metabolizing enzyme substrate
DG01633  CYP3A/CYP3A4 substrate
DG02913  CYP3A4 substrate
Metabolizing enzyme inhibitor
DG02852  CYP3A/CYP3A4 inhibitor
Transporter inhibitor
DG01622  ABCB1 inhibitor
DG02862  ABCG2 inhibitor
DG02865  SLCO1B1 inhibitor

## Members
D11815  Belumosudil (USAN)
D11816  Belumosudil mesylate (USAN); Belumosudil mesilate (JAN)  <JP/US>

## Comment
ATC code: L04AA48
